Olfr1500 (MGI:MGI:3031334)
Organism: Mus musculus
Type: Gene Ontology causal activity model

Annotated activities:
- Or9q1 acts causally upstream of or within sensory perception of smell [PMID 14611657]
- Or9q1 acts causally upstream of or within G protein-coupled receptor signaling pathway [PMID 14611657]
- Or9q1 has olfactory receptor activity [PMID 14611657]
Other statements:
- Or9q1 (located in membrane) [PMID 14611657]